Organism: Homo sapiens
Modification: phosphorylation

Substrates and sites (the sources may list a subunit or partner of the modifying enzyme):
1. EIF4EBP1: Thr36 [HPRD, KEA, PhosphoSite, phosphoELM; PMID 11777913, 18669648, 20068231, 10405182]; Thr45 [HPRD, KEA, PhosphoSite, phosphoELM; PMID 11777913, 18669648, 19413330, 20068231, 10405182]

Enzyme: RORC
Protein name: Nuclear receptor ROR-gamma